ATP-dependent RNA helicase DeaD
KEGG ortholog K05592
Symbol: deaD, cshA
EC: 5.6.2.7

## Pathways
* RNA degradation (map03018)

## Functional classification
* KEGG Orthology (KO) > Brite Hierarchies > Protein families: genetic information processing > Messenger RNA biogenesis
* KEGG Orthology (KO) > Brite Hierarchies > Protein families: genetic information processing > Ribosome biogenesis
* Enzymes > 5. Isomerases > 5.6  Isomerases altering macromolecular conformation > 5.6.2  Enzymes altering nucleic acid conformation > 5.6.2.7  DEAD-box RNA helicase
* Messenger RNA biogenesis > Prokaryotic type > Bacterial mRNA degradation factors > RNA degradosome components > Helicases
* Ribosome biogenesis > Prokaryotic type > rRNA helicases

## Genes in model organisms
* Escherichia coli K-12 MG1655: deaD
* Bacillus subtilis subsp. subtilis 168: cshA, deaD
* Mycobacterium tuberculosis H37Rv: deaD
* Pseudomonas aeruginosa PAO1: PA2840
* Synechocystis sp. PCC 6803: deaD

## Cross-references
* COG: COG0513
* GO: 0003724

## References
* Vinnemeier J and Hagemann M. Identification of salt-regulated genes in the genome of the cyanobacterium Synechocystis sp. strain PCC 6803 by subtractive RNA hybridization. Arch Microbiol 172:377-86 (1999) PMID:10591847 [Synechocystis]
* Prud'homme-Genereux A et al. Physical and functional interactions among RNase E, polynucleotide phosphorylase and the cold-shock protein, CsdA: evidence for a 'cold shock degradosome'. Mol Microbiol 54:1409-21 (2004) doi:10.1111/j.1365-2958.2004.04360.x
